# mRNA-decapping enzyme subunit 1
KEGG ortholog K12612
Symbol: DCP1

Pathways:
  RNA degradation (map03018)

Functional classification:
  KEGG Orthology (KO) > Brite Hierarchies > Protein families: genetic information processing > Messenger RNA biogenesis
  Messenger RNA biogenesis > Eukaryotic type > mRNA surveillance and transport factors > mRNA cycle factors > P-body specific factors
  Messenger RNA biogenesis > Eukaryotic type > mRNA degradation factors > 5'-3' decay > Decapping complex

Genes in model organisms:
  Saccharomyces cerevisiae (budding yeast): DCP1

References:
  Fischer N and Weis K. The DEAD box protein Dhh1 stimulates the decapping enzyme Dcp1. EMBO J 21:2788-97 (2002) PMID:12032091
